C00293 (cpd29925) in ModelSEED biochemistry

Formed in:
- H2O + Cyanoglycoside <=> Cyanohydrin + C00293 (rxn31688, EC 3.2.1.21)
- alpha-Maltose <=> Amylose + C00293 (rxn31696, EC 2.4.1.25)
Consumed in:
- C00293 <=> alpha-D-Glucose (rxn31735)